GLDC (Homo sapiens): relations recorded in Comparative Toxicogenomics Database
Gene-to-gene relations here were derived automatically, often by joining two papers through a shared chemical. They need not mean that one gene acts on the other.

GLDC has its expression controlled by TGFB1 [PMID 30165855].
GLDC is affected by 17beta-estradiol [PMID 20106945, 30165855, 32622090]; 2,3,7,8-tetrachlorodibenzodioxine [PMID 18061397, 19770486, 20106945, 21632981, 21998131, 28922406]; 5-aza-2'-deoxycytidine [PMID 19151715, 21095227]; BKM120 [PMID 36139627]; HC toxin [PMID 33770205]; N(alpha)-methyl-L-tryptophan [PMID 31054353]; O-methyleugenol [PMID 32234424]; Zinc deficiency [PMID 22171008]; acrolein [PMID 32699268]; aflatoxin B1 [PMID 20106945, 22100608, 30157460]; all-trans-retinoic acid [PMID 21934132, 23724009]; alpha-pinene [PMID 32699268]; antimycin A [PMID 33512557]; benzo[a]pyrene [PMID 20106945, 21632981, 26238291, 27901495, 32234424]; bisphenol A [PMID 21786754, 30903817, 31601247, 32145629, 37567409]; butan-1-ol [PMID 29432896]; carbamazepine [PMID 24752500, 25979313]; cisplatin [PMID 27392435]; copper(II) sulfate [PMID 19549813]; cyclosporin A [PMID 19770486, 20106945, 21632981, 22147139, 23830897, 25562108 and 1 more]; deguelin [PMID 33512557]; diclofenac [PMID 24752500]; ethanol [PMID 29432896]; ethyl methanesulfonate [PMID 23649840]; fenpyroximate [PMID 33512557].
GLDC is affected by formaldehyde [PMID 23649840]; genistein [PMID 20884965]; glycidyl methacrylate [PMID 36641056]; isobutanol [PMID 29432896]; isotretinoin [PMID 20436886]; ivermectin [PMID 32959892]; menadione [PMID 20044591]; methyl methanesulfonate [PMID 23649840]; ozone [PMID 32699268]; paracetamol [PMID 21420995, 25704631, 29067470]; perfluorononanoic acid [PMID 32588087]; phenobarbital [PMID 35881160]; potassium chromate [PMID 22714537]; propanal [PMID 26079696]; pyrimidifen [PMID 33512557]; quercetin [PMID 21632981]; rotenone [PMID 33512557]; sodium arsenite [PMID 29301061, 29361514, 37682722]; sodium dodecyl sulfate [PMID 31734321]; sotorasib [PMID 36139627]; sunitinib [PMID 31533062]; tacedinaline [PMID 33770205]; tebufenpyrad [PMID 33512557]; temozolomide [PMID 31758290]; thapsigargin [PMID 22378314, 33770205].
GLDC is affected by thifluzamide [PMID 33512557]; trametinib [PMID 36139627]; triclosan [PMID 30510588]; tunicamycin [PMID 22378314, 33770205]; valproic acid [PMID 23179753, 25979313, 29501571]; volatile organic compound [PMID 32699268].